EMP1 (Homo sapiens): relations recorded in Comparative Toxicogenomics Database
Pathway Commons computed the links between genes from records about chemicals. Many just mean that two genes share a chemical or a treatment in the cited papers.

EMP1 has its expression controlled by ESR1 [PMID 14699072]; NOG [PMID 27188386].
EMP1 is affected by 17beta-estradiol [PMID 22574217]; 2,2',4,4'-Tetrabromodiphenyl ether [PMID 23146750]; 2,3,7,8-tetrachlorodibenzodioxine [PMID 16054899, 16704738]; 2-palmitoylglycerol [PMID 37199045]; 7,12-dimethyltetraphene [PMID 21527772]; 9-cis-retinoic acid [PMID 15982314]; Delta(9)-tetrahydrocannabinol [PMID 29691375]; FREE Fe [PMID 20368581]; Iron [PMID 20368581]; L-ascorbic acid [PMID 17639512]; Lactic Acid [PMID 30851411]; N-methyl-N'-nitro-N-nitrosoguanidine [PMID 12634122]; N-nitrosodiethylamine [PMID 21527772]; Nicotine [PMID 23825647]; S-(1,2-dichlorovinyl)-L-cysteine [PMID 35811015]; Silver [PMID 28959546]; Zinc deficiency [PMID 18593933]; actinomycin D [PMID 21527772]; aflatoxin B1 [PMID 20106945, 21527772]; all-trans-4-oxoretinoic acid [PMID 15982314]; all-trans-retinoic acid [PMID 15982314, 16249480]; aristolochic acid A [PMID 33212167]; azaspiracid [PMID 28939011]; benzo[a]pyrene [PMID 21569818, 27901495, 32234424]; benzoates [PMID 29472718].
EMP1 is affected by beta-naphthoflavone [PMID 32858204]; bisphenol A [PMID 31601247]; cadmium atom [PMID 29741670, 31738976]; cadmium dichloride [PMID 26472689]; calcitriol [PMID 21592394]; carbamazepine [PMID 25979313]; cobalt dichloride [PMID 22941251, 24386269]; copper(II) sulfate [PMID 19549813]; crocidolite asbestos [PMID 18687144, 25351596]; cyclophosphamide [PMID 21527772]; cyclosporin A [PMID 20106945, 27989131]; dexamethasone [PMID 25047013]; dinophysistoxin 1 [PMID 28939011]; dorsomorphin [PMID 27188386]; doxorubicin [PMID 29803840]; entinostat [PMID 27188386]; etoposide [PMID 21527772]; hydrogen chloride [PMID 15046208]; hydrogen peroxide [PMID 20044591]; isotretinoin [PMID 15982314]; lipopolysaccharide [PMID 35811015]; mercury dibromide [PMID 26272509]; methyl methanesulfonate [PMID 21527772, 26011545]; methylarsonous acid [PMID 22108045, 23487506]; methylisothiazolinone [PMID 31629900].
EMP1 is affected by nickel atom [PMID 23195993]; nickel sulfate [PMID 22714537]; panobinostat [PMID 26272509, 27188386]; phenobarbital [PMID 19159669]; phenylmercury acetate [PMID 27188386]; propanal [PMID 26079696]; quercetin [PMID 17639512, 21632981]; raloxifene hydrochloride; rigosertib [PMID 22351695]; silicon dioxide [PMID 19073995, 23221170, 25351596, 25895662, 33720480]; sodium arsenate [PMID 12727804]; sodium arsenite [PMID 12727804, 25493608]; sodium dodecyl sulfate [PMID 31734321]; tamoxifen [PMID 14699072]; temozolomide [PMID 31758290]; testosterone [PMID 21592394, 33359661]; trichostatin A [PMID 24935251, 26272509, 27188386]; valproic acid [PMID 23179753, 24383497, 24896083, 25979313, 27188386, 28001369]; vorinostat [PMID 26272509, 27188386].